# Spiroxasone (USAN/INN)
KEGG drug D05912

[Properties]
  Formula: C24H34O3S
  Exact mass: 402.2229
  Mol weight: 402.59

[Efficacy]
  Diuretic, Aldosterone antagonist

[Targets]
  NR3C2 (MR)

[Pathways of the targets]
  Aldosterone-regulated sodium reabsorption (hsa04960)

[Class]
  Cardiovascular agent
  DG03231  Antihypertensive
  DG01676  Aldosterone antagonist
  DG01885  Potassium-sparing diuretic

[Classification]
  Drug groups > Cardiovascular agent > DG03231  Antihypertensive > DG01676  Aldosterone antagonist
  Drug groups > Cardiovascular agent > DG01885  Potassium-sparing diuretic
  Target-based classification of drugs > Nuclear receptors > Estrogen like receptors > 3-Ketosteroid receptor > NR3C2 (MR)

[Cross-references]
  CAS: 6673-97-8
  PubChem: 47207570
  ChEBI: 177471
  LigandBox: D05912
  J-GLOBAL: J8.429H
